Text mining of the figure suggests these Mus musculus genes: Cm, Cited1, Six2

Caption: Model for p53 function in NPC self-renewal and nephrogenesis. (A) Loss of self-renewing cells in Six2Cre+;p53fl/fl CM. Cited1+ cells are lost (green circles) in Six2Cre+;p53fl/fl CM. A Cited1−/Six2+ domain (gray circles) is present, but with defects in organization and integrity loss. Stromal cells (navy blue circles) are interspersed in between the Six2+ cap cells. Thus, a distinct CM-stroma and CM-UB interface that is present in wild-type kidneys is lost in the Six2-p53-null kidneys. Disorganization of the niche would result in impaired signaling and cross-talk between the different lineages (denoted by dashed arrows in the Six2Cre+;p53fl/fl CM). (B) A physiological change in energy metabolism pathway usage to drive the Cited1+/Six2+ self-renewing cells (dotted arrow) to Cited1−/Six2+ transit cells (purple energy flash sign) in normal development. An untimely change, however, in cellular metabolism of p53−/− Cited1+/Six2+ cells (orange energy flash sign) might result in precocious arrest of self-renewal and an en masse transition to the Cited1−/Six2+ non-renewing state. Adhesion defects could either precede or follow an altered metabolism status, resulting in a loose, disorganized CM that is unable to undergo efficient MET.
Paper: p53 enables metabolic fitness and self-renewal of nephron progenitor cells. Yuwen Li, et al. Development. 2015 Apr 1;142(7):1228-1241. PMC4378244, F9
Pathway figure: Model for p53 function in NPC self-renewal and nephrogenesis
